Automatic matches of the figure's words to Homo sapiens gene names (unchecked): CPT1A, RAN, CD36, TG
Automatic matches of the figure's words to Mus musculus gene names (unchecked): Cpt1a, Ran, Vldlr, Cd36, fa, Tg

Caption: A hallmark of ccRCC is the accumulation of cholesterol, cholesterol esters, and other lipids collected in intracellular lipid droplets (LDs). LD-associated proteins, PLIN2 and HILPDA, are overexpressed in ccRCC, regulate lipid storage, and enrich lipids that contain polyunsaturated fatty-acyl side chains. Cholesterol arrives in RCC cells through direct uptake from the diet and can be acquired through receptors: very low-density lipoprotein receptor (VLDL-R) and scavenger receptor B1 (SR-B1). Once lipoprotein binds to its receptor, it forms an endosome within the membrane, which translocates into cells. Following internalization and transport into the lysosome, the cholesterol ester is hydrolyzed by lysosomal acid lipase (LAL) and upregulated in ccRCC to release the free cholesterol. To protect cells from the toxic effects of high free-cholesterol levels resulting from LAL hydrolysis, ACAT re-esterifies free cholesterol with FAs for storage inside the cell. High levels of CE in RCC tumors result from increased activity of this enzyme. Cholesterol de novo synthesis in ccRCC is reduced because of decreased levels of HMG-CoA reductase. Therefore, cholesterol accumulation in ccRCC is likely the result of increased uptake rather than excessive biosynthesis from acetate. SREBPs are transcription factors that regulate enzymes involved in cholesterol and fatty acid biosynthesis. Once inside the nucleus, they bind to the promoter regions of SREBP target genes and initiate the expression of enzymes involved in FA, TG, and cholesterol synthesis and uptake. SETD8 is stabilized by deubiquitination mediated by ubiquitin-specific protease 17 (USP17) and modulates the transcription of SREBP1 as a direct target by methylating the 20th lysine of histone-4 with enormous effects on lipogenesis. The long-chain fatty acid transferase CPT1A is decreased in ccRCC clinical samples and cell lines compared to normal samples. HIFs are responsible for inhibiting CPT1A expression, reducing FA transport into mitochondria, and rerouting FA to LDs for storage. CPT1A deficiency promotes the expression of two members of class B scavenger receptors, CD36 and SRB1, leading to increased cholesterol absorption and intracellular lipid accumulation. CD36 and SRB1 are members of class B scavenger receptors, which promote lipid and cholesterol uptake. Elongation and desaturation are the main steps of the de novo synthesis of long-chain FAs (LC-FAs). The length and degree of unsaturation are determinants of FA function and metabolic fate. Palmitate (16:0) is the main product of de novo lipogenesis. It can be elongated and desaturated through the activity of SCD1 and ELOVLs to generate additional SFAs, MUFAs, and PUFAs. ccRCC cell lines upregulate SCD1 and HIF-2α, and SCD1 had synergistic effects in sustaining cancer cell survival and migration. These effects were due to a positive feedback loop between HIF-2α and SCD1, mediated by PI3K/Akt pathway activation.
Paper: Renal Cell Carcinoma as a Metabolic Disease: An Update on Main Pathways, Potential Biomarkers, and Therapeutic Targets. Nicola Antonio di Meo, et al. Int J Mol Sci. 2022 Nov;23(22):14360. PMC9698586, F3
Pathway figure: Renal Cell Carcinoma as a Metabolic Disease: An Update on Main Pathways, Potential Biomarkers, and Therapeutic Targets
